Pathway: glycerophospholipid metabolism
Organism: Neisseria meningitidis serogroup C / serotype 2a (strain ATCC 700532 / DSM 15464 / FAM18)

Class: Membrane lipid metabolism

Member: Glycerol-3-phosphate dehydrogenase [NAD(P)+], gene gpsA (NMC2041), UniProt A1KWD9, EC 1.1.1.94
  dihydroxyacetone phosphate + NADH + H(+) => sn-glycerol 3-phosphate + NAD(+) [RHEA:11092]
  dihydroxyacetone phosphate + NADPH + H(+) => sn-glycerol 3-phosphate + NADP(+) [RHEA:11096]
  Location: Cytoplasm
  Evidence for the pathway: by sequence model
